Candidate Homo sapiens genes, from OCR of the figure and alias matching: STAT3, DNAJC7, EIF2A, MYD88, TRAF2, SOCS3, IL1B, PAM, SIGIRR, SP1, STAT2, CGAS, G3BP1, CGA, IRF3, IRF7, HDAC6, KPNA3, MAVS

Caption: Immune response and inflammatory reactions regulated by the interaction of PCV and host factors. PCV infection can not only activate the production of IFNs but also inhibit IFNs, forming complex crosstalks between host proteins and PCV2, leading to immunosuppression and persistent infection. During infection, the viral Cap inhibits ubiquitin-mediated proteasomal degradation of cellular C1QBP (gC1qR), thus enhancing the phagocytic activity through the PI3K pathway. The interaction of viral Cap and host C1QBP also promotes phosphorylation of cGAS via PI3K/Akt and PKCδ signal pathways, leading to the release of cGAMP, dimerization, and translocation of STING into the nucleus, and thus an enhancement of type I IFN production. Additionally, PCV2 activates RIG-1/MDA-5/MAVS/IRFs and MyD88-IKKα-IRFs pathways to enhance the type I IFN responses. On the contrary, HDAC6 mediates the ubiquitination of cGAS to degrade cGAS in autolysosomes. Furthermore, PCV blocks the nuclear translocation of p-IRF3 by destroying the interaction between KPNA and p-IRF3 and inactivating STING through the p38-MAPK pathway, thus inhibiting the induction of type I IFN. Moreover, PCV modulates inflammatory responses through PI3K/Akt, p38 MAPK, and NF-κB pathways to inhibit antiviral responses and the maturation of immune cells. Activation of the NF-κB pathway is critical for inflammatory reactions during PCV infection. The interaction between viral Cap and host C1QBP induces the activation of PI3K/Akt and p38 MAPK signals, thus enhancing the production of IL-10. In addition, PCV2 induces IL-8, IL-1β, and IL-10 via the TLR/MyD88/NF-κB signaling pathway. Moreover, the RGS16 interacts with viral ORF3 protein and participates in the nuclear transport of the ORF3. However, the interaction between virus ORF3 and RGS16 in the cytoplasm also causes ubiquitination and proteasomal degradation of RGS16, which further enhances nuclear entry of NF-κB through the ERK1/2 signaling pathway and increases IL-6 and IL-8. On the contrary, PCV2 enhances the interaction of the SOCS3 and STAT3/TRAF2, resulting in the downregulation of secreted IL-6 and TNF-α signaling, further decreasing the maturation of MoDCs and antigen presentation by DCs. The PKR signaling pathway activates eIF2α to inhibit virus protein. However, the viral cap can interact with DNAJC7 to inhibit the activation of PKR.
Paper: Advances in Crosstalk between Porcine Circoviruses and Host. Guyu Niu, et al. Viruses. 2022 Jul;14(7):1419. PMC9315664, F4
Pathway figure: Advances in Crosstalk between Porcine Circoviruses and Host
